vernolate biosynthesis I

Organisms with evidence: Crepis palaestina, Vernonia galamensis
Source: MetaCyc

Steps:
1. a [glycerolipid]-linoleate + 2 ferrocytochrome b5 + oxygen + 2 H+ => a [glycerolipid]-vernolate + 2 ferricytochrome b5 + H2O (EC 1.14.18.-; RXN-9703)
   enzyme: linoleate 12-epoxygenase, gene not recorded
   enzyme: linoleate 12-epoxygenase [Crepis palaestina], encoded by Cpal2

Genes (1): Cpal2

Identifier: PWY-6014
Synonyms: vernolic acid biosynthesis I
Pathway class: Vernolate Biosynthesis
Linked pathways: a [glycerolipid]-linoleate -> linoleate biosynthesis I (plants)
Expected taxonomic range: Viridiplantae
References: PMID 7033990, 8489257, 8267615, 9572738, 18707115, 9930408, 21784965

Summary:
About This Pathway

Vernolate (vernolic acid) is an unusual fatty acid with an 18-carbon chain that contains a cis double bond at position 9 and an epoxy group at positions 12-13. This unusual fatty acid is found in high concentration (from 60 up to 75%) in seed oils of several Asteraceae genera, including Stokesia, Vernonia, and Crepis [PMID 7033990], as well as certain Euphorbiaceae species such as Euphorbia lagascae [Kleiman65] and Bernardia pulchella [Spitzer96]. Small amount of vernolate and related epoxy fatty acids are also found in Avena sativa (white oat) [PMID 18707115].

Epoxy fatty acids are valuable products and are widely used as plastisizers. The ability of the epoxy group to crosslink makes vernolate-containing oils useful in adhesives and coating materials such as paint [Perdue86]. It can also be used as a precursor of monomeric components of nylon-11 and nylon-12 [Ayorinde89, Ayorinde97].

Epoxy fatty acids are valuable products and are widely used as plastisizers. The ability of the epoxy group to crosslink makes vernolate-containing oils useful in adhesives and coating materials such as paint [Perdue86]. It can also be used as a precursor of monomeric components of nylon-11 and nylon-12 [Ayorinde89, Ayorinde97].

Several types of enzymes have been reported to catalyze the synthesis of vernolate from linoleate. A cytochrome P450 that acts on linoleate bound to phosphatidylcholine [PMID 8489257] as well as on free linoleate [PMID 8267615] has been described from developing seeds of Euphorbia lagascae (see vernolate biosynthesis II). The same plant was also reported to have a peroxygenase that can epoxidize free linoleate to generate vernolate [PMID 8267615, 21784965] (see vernolate biosynthesis III). In Crepis palaestina a fatty acid desaturase-like enzyme is responsible for the epoxidation (this pathway) [PMID 9572738].

General Background

In Crepis palaestina a fatty acid desaturase-like enzyme is responsible for the epoxidation [PMID 9572738]. When the enzyme was expressed in Arabidopsis thaliana, the seed oil from the recombinant plants was found to contain 15% vernolate [PMID 9572738].

Study of the enzyme from Vernonia galamensis showed that the enzyme acts of vernolate incorporated into phosphatidylcholine. After the synthesis the vernolate groups are transferred to the triacylglycerol pool, where they accumulate [PMID 9930408]. The enzyme from Vernonia galamensis was shown to be a desaturase-type enzyme [Hitz98].
